MNXR97843: D erythrose 4 phosphate mtiochondrial transport via diffusion

Reaction: D-erythrose 4-phosphate [side 1] = D-erythrose 4-phosphate [side 2]
Mass and charge balanced. Transport between compartments.
Compounds:
- D-erythrose 4-phosphate (MNXM258; chebi:16897), C4H7O7P, charge -2, SMILES O=C[C@H](O)[C@H](O)COP(=O)([O-])[O-]

The same reaction in each source database:
- BiGG E4Ptm (D erythrose 4 phosphate mtiochondrial transport via diffusion): D-Erythrose 4-phosphate [mitochondrion] = D-Erythrose 4-phosphate [cytosol]
- ModelSEED rxn09765 (D-erythrose 4-phosphate mtiochondrial transport via diffusion; D-erythrose 4-phosphate transport via diffusion; E4Ptm; R_Intracellular_D_Erythrose_4_phosphate_transport): D-Erythrose4-phosphate [inside] = D-Erythrose4-phosphate [outside]
- ModelSEED rxn31559 (R_Intracellular_D_Erythrose_4_phosphate__transport_between_cytosol_and_plastid; D-erythrose 4-phosphate transport via diffusion; R_Intracellular_D_Erythrose_4_phosphate_transport; R_cpTrasport_C00279): D-Erythrose4-phosphate [inside] = D-Erythrose4-phosphate [outside]
